Structure, regulation, and cellular functions of the Nrf2 signaling pathway
Xenobiotic Sulforaphane in Head and Neck Cancer: Beyond the Nrf2 Pathway. Alessandro Polizzi, et al. J Xenobiot. 2026 Jun;16(3). PMC13301103, F2

Structure, regulation, and cellular functions of the Nrf2 signaling pathway. The transcription factor Nrf2 contains seven functional domains (Neh1–Neh7) that coordinate its stability, protein interactions, and transcriptional activity. Under normal physiological conditions, KEAP1 promotes continuous ubiquitination and proteasomal degradation of Nrf2 in the cytoplasm. During oxidative stress, ROS modify critical cysteine residues in KEAP1, leading to the disruption the KEAP1–Nrf2 interaction and stabilizing Nrf2. Stabilized Nrf2 translocates into the nucleus, where it heterodimerizes with sMAF proteins and binds to AREs to induce transcription of cytoprotective genes

Text mining of the figure suggests these Homo sapiens genes: MAFG, MAFK, MAFF, KEAP1, CUL3, RBX1, RXRA, GSK3B
